YNCF0011C (SGD:S000006511)
Organism: Saccharomyces cerevisiae S288C
Type: Gene Ontology causal activity model

Annotated activities:
- YNCF0011C acts in translational elongation [curator inference: PMID 9023104]
- YNCF0011C has triplet codon-amino acid adaptor activity [match to sequence model: PMID 9023104]
Other statements:
- YNCF0011C (located in cytosol) [curator inference: PMID 9023104]